SORT1 (Homo sapiens): relations recorded in PhosphoSitePlus

SORT1 has its phosphorylation controlled by CSNK2B [PMID 17137347, 18088087, 18669648, 19651622, 19690332, 20015111 and 19 more]; PAK2 [PMID 21983960, 23749302, 25805502, 25850435, 27251275, 31767632].